Caption: Lignin biosynthetic pathway involved in Tartary buckwheat the response to S.indica. Red and green indicate upregulation and downregulation, respectively. Intensity of the colors is proportional to the log2FC
Paper: Transcriptome analysis reveals changes in lignin and flavonoid biosynthesis in Serendipita indica colonized Tartary buckwheat. Wenjing Wang, et al. Front Plant Sci. 2025;16(NA). PMC12176773, F8
Pathway figure: Lignin biosynthetic pathway involved in Tartary buckwheat the response to S
